A KEGG ortholog group

[Functional classification]
  KEGG Orthology (KO) > Brite Hierarchies > Protein families: genetic information processing > DNA repair and recombination proteins
  DNA repair and recombination proteins > Eukaryotic type > SSBR (single strand breaks repair) > NER (nucleotide excision repair) > TCR (transcription coupled repair) factors > Other TCR factor

This ortholog is transcription elongation factor 1.
KEGG ortholog K25829
Symbol: ELOF1, ELF1

[Genes in model organisms]
  Homo sapiens (human): ELOF1
  Mus musculus (house mouse): Gm36627, Gm36718, Elof1
  Drosophila melanogaster (fruit fly): CG40228
  Caenorhabditis elegans (nematode): elof-1
  Saccharomyces cerevisiae (budding yeast): ELF1
  Arabidopsis thaliana (thale cress): AT5G46030
  Rattus norvegicus (rat): Elof1
  Danio rerio (zebrafish): elof1
  Schizosaccharomyces pombe (fission yeast): SPOM_SPAC1B3.02C
  Oryza sativa japonica (Japanese rice): 107281212, 4328219, OsJ_25233

[Cross-references]
  COG: COG4888

[References]
  van der Weegen Y et al. ELOF1 is a transcription-coupled DNA repair factor that directs RNA polymerase II ubiquitylation. Nat Cell Biol 23:595-607 (2021) doi:10.1038/s41556-021-00688-9
